tobramycin biosynthetic gene cluster from Streptoalloteichus tenebrarius (MIBiG BGC0000721)

Organism: Streptoalloteichus tenebrarius (NCBI taxon 1933)
Biosynthetic class: saccharide
Locus: AJ810851.1
Annotation: completeness unknown, quality questionable.

Compounds
- tobramycin: C18H37N5O9, 467.2591 Da; SMILES C1[C@@H]([C@H]([C@@H]([C@H]([C@@H]1N)O[C@@H]2[C@@H]([C@H]([C@@H]([C@H](O2)CO)O)N)O)O)O[C@@H]3[C@@H](C[C@@H]([C@H](O3)CN)O)N)N; database ids pubchem:36294

Genes, in cluster order
- CAH18532.1: putative acyl-CoA synthetase
- CAH18533.1: putative integral membrane protein
- CAH18534.1: hypothetical protein
- CAH18535.1: putative transcription regulator
- CAH18536.1: putative helicase
- CAH18537.1: hypothetical protein
- CAH18538.1: hypothetical protein
- CAH18539.1: hypothetical protein
- CAH18540.1: hypothetical protein
- CAH18541.1: putative transcription regulator
- CAH18542.1: hypothetical protein
- CAH18543.1: hypothetical protein
- pseudo14971_15142
- CAH18545.1: putative transposase
- CAH18546.1: hypothetical protein
- CAH18547.1: hypothetical protein
- tobY (CAH18548.1): putative GTPase, TobY
- tobX (CAH18549.1): TobX protein
- tobE (CAH18550.1): putative cyclitol 1-dehydrogenase, TobE. predicted role: biosynthetic; domain order PKS_ER
- tobT (CAH18551.1): putative transport protein, TobT
- tobB (CAH18552.1): putative aminoglycoside 6'-aminotransferase, TobB. predicted role: biosynthetic, additional; domain order Aminotran_3
- tobQ (CAH18553.1): putative aminoglycoside 6'-dehydrogenase, TobQ
- tobZ (CAH18554.1): putative 6''-carbamoyltransferase, TobZ. predicted role: biosynthetic, additional; domains Carbam_trans_N
- tobS1 (CAH18555.1): putative 2-deoxy-scyllo-inosose aminotransferase, TobS1. predicted role: biosynthetic; domains DegT_DnrJ_EryC1
- tobC (CAH18556.1): putative 2-deoxy-scyllo-inosose synthase, TobC. predicted role: biosynthetic; domains DOIS, DHQ_synthase
- tobD2 (CAH18557.1): putative hexose-3''-dehydrogenase, TobD2. predicted role: biosynthetic, additional
- tobM2 (CAH18558.1): putative 6-glucosyltransferase, TobM2. predicted role: biosynthetic, additional; domains Glycos_transf_1
- tobN (CAH18559.1): putative amidase, TobN. predicted role: biosynthetic, additional; domains PIG-L
- tobS2 (CAH18560.1): putative L-glutamine:hexose-3''-aminotransferase, TobS2. predicted role: biosynthetic; domain order Aminotran_1_2
- CAH18561.1: putative retrotransposon protein
- tobM1 (CAH18562.1): putative aminoglycoside 4-glucosaminyltransferase, TobM1. predicted role: biosynthetic, additional; domains Glycos_transf_1
- tobL (CAH18563.1): putative carbamoyl-phosphate synthase, TobL. predicted role: biosynthetic, additional; domains ATP-grasp
- tobU (CAH18564.1): putative transport protein, TobU. predicted role: transport
- tobA (CAH18565.1): putative aspartate aminotransferase, TobA. predicted role: biosynthetic, additional; domain order Aminotran_1_2
- tobD3 (CAH18566.1): putative L-lactate dehydrogenase, TobD3
- tobO (CAH18567.1): putative oxygenase, TobO. predicted role: biosynthetic, additional; domain order TauD
- tobR (CAH18568.1): putative transcriptional regulator, TobR. predicted role: regulatory

References: PMID 19362651, doi:10.1002/9780470149676.ch2